Priming of the NLRP3 inflammasome in the canonical pathway
The Emerging Role of Inflammasomes as Central Mediators in Inflammatory Bladder Pathology. Brian M. Inouye, et al. Curr Urol. 2018 Feb;11(2):57-72. PMC5836190, F2

Priming of the NLRP3 inflammasome in the canonical pathway. The canonical pathway of NLRP3 inflammasome activation requires a priming step. This occurs when a DAMP or PAMP (such as LPS) binds to a non-NLR receptor (such as TLR) or there is signaling though IL-1R or tumor necrosis factor receptor. The effect of this binding leads to further signaling through either NF-κB and/or BRCC36. Signaling through NF-κB leads to production of de novo pro-IL-1β and other components of the NLRP3 inflammasome while signaling through BRCC36 leads to deubiquination of existing NLRP3. Deubiquination then frees NLRP3 to be activated, i.e. “licenses” it for activation.

Automatic matches of the figure's words to Homo sapiens gene names (unchecked): BRCC3, NFKB1, IL1R1, NLRP3, TNFRSF1A, IRF6
